source (SBML model, repository sybila/biodivine-boolean-models) (part 1 of 2)

Organism: Homo sapiens


Species
- EIF2-P:GDP_complex: symbol path_0_csa33; levels 0-1
- TRAF2:ERN1_complex: symbol path_0_csa6; levels 0-1
- SIGMAR1:ITPR3_complex: symbol path_1_csa14; levels 0-1
- EIF2:GDP:Met-tRNA_complex: symbol path_0_csa7; levels 0-1
- BAX:ERN1_complex: symbol path_0_csa20; levels 0-1; fixed
- ITPR3:HSPA9:VDAC1_complex: symbol path_1_csa2; levels 0-1; fixed
- CASP8:FADD:MAP1LC3A:SQSTM1:ATG5_complex: symbol path_0_csa26; levels 0-1
- ERN1:Unfolded_space_protein_complex: symbol path_0_csa2; levels 0-1
- EIF2S3:GDP_complex: symbol path_0_csa31; levels 0-1; fixed
- SIGMAR1:HSPA5_complex: symbol path_1_csa13; levels 0-1
- VAPB:RMDN3_complex: symbol path_1_csa5; levels 0-1
- EIF2B_complex: symbol path_0_csa34; levels 0-1; fixed
- Ternary_space_Complex_complex: symbol path_0_csa8; levels 0-1
- PACS2-ADAM17_space_interaction_complex: symbol path_1_csa18; levels 0-1
- BAK1:ERN1_complex: symbol path_0_csa19; levels 0-1; fixed
- FIS1:BCAP31_complex: symbol path_1_csa1; levels 0-1
- MFN2:MFN2_complex: symbol path_1_csa17; levels 0-1
- GCN2:ATP_complex: symbol path_0_csa35; levels 0-1; fixed
- ERN1:BBC3_complex: symbol path_0_csa51; levels 0-1
- CASP8:CASP8-ubq:FADD_complex: symbol path_0_csa25; levels 0-1; fixed
- EIF2:GDP_complex: symbol path_0_csa30; levels 0-1
- MFN1:MFN2_complex: symbol path_1_csa4; levels 0-1
- MCU:MICU1:MICU2:SMDT1_complex: symbol path_1_csa16; levels 0-1
- ERN1:BCL2L11_complex: symbol path_0_csa50; levels 0-1
- ATF6:HSPA5_complex: symbol path_0_csa1; levels 0-1; fixed
- CAPN1:Ca2+_complex: symbol path_0_csa56; levels 0-1
- EIF2AK3:EIF2AK3_complex: symbol path_0_csa21; levels 0-1
- Mitochondrial_space_calcium_space_uniporter_space_complex_complex: symbol path_1_csa6; levels 0-1
- ACE2:Spike_complex: symbol csa29; levels 0-1
- HSPA5-Spike interaction_complex: symbol csa30; levels 0-1
- ACE2-SARS-CoV interaction_complex: symbol csa31; levels 0-1; UniProt P59594 S
- PPP1R15A_rna: symbol path_0_sa108; levels 0-1; hgnc PPP1R15A
- release_space_of_space_ER_space_Ca2+_phenotype: symbol path_0_sa132; levels 0-1; GO:0032471
- ATF6_Golgi apparatus: symbol path_0_sa57; levels 0-1; hgnc ATF6
- DDIT3_phosphorylated: symbol path_0_sa630; levels 0-1; hgnc DDIT3
- BAK1: symbol path_0_sa459; levels 0-1; fixed; hgnc BAK1
- CASP9: symbol path_0_sa598; levels 0-1; fixed; hgnc CSAP9
- TRAF2: symbol path_0_sa204; levels 0-1; hgnc TRAF2
- Ca2+space_ER_space_depletion_phenotype: symbol path_1_sa60; levels 0-1; fixed; GO:0032471
- endoplasmic_space_reticulum_space_organization_phenotype: symbol path_1_sa109; levels 0-1; GO:0007029
- FIS1: symbol path_1_sa158; levels 0-1; fixed; hgnc 21689
- HSPA5_endoplasmic reticulum: symbol path_0_sa4; levels 0-1; hgnc 5238
- ITPR: symbol path_0_sa583; levels 0-1; hgnc ITPR1; hgnc ITPR3; hgnc ITPR2
- SQSTM1_space_: symbol path_0_sa238; levels 0-1; fixed; hgnc SQSTM1
- GTP_simple_molecule: symbol path_0_sa95; levels 0-1; CHEBI:57600
- ITPR3: symbol path_1_sa88; levels 0-1; fixed; hgnc 6182
- SIGMAR1_endoplasmic reticulum: symbol path_1_sa82; levels 0-1; fixed; hgnc 8157
- HSPA5_rna: symbol path_1_sa149; levels 0-1; hgnc HSPA5
- UPR_phenotype: symbol path_0_sa36; levels 0-1; GO:0006986
- MFN2_gene: symbol path_1_sa122; levels 0-1; fixed; hgnc MFN2
- Ca2+space_mitochondrial_space_concentration_phenotype: symbol path_1_sa150; levels 0-1; GO:0051561
- mitochondrial_space_fission_phenotype: symbol path_1_sa169; levels 0-1; GO:0000266
- ER_space_Stress_phenotype: symbol path_0_sa58; levels 0-1; GO:0034976
- ATF6_endoplasmic reticulum: symbol path_0_sa3; levels 0-1; hgnc ATF6
- DNAJC3: symbol path_0_sa624; levels 0-1; hgnc DNAJC3
- DDIT3_rna: symbol path_0_sa71; levels 0-1; hgnc DDIT3
- ATF4_rna: symbol path_0_sa106; levels 0-1; hgnc ATF4
- BCL2L11_cell: symbol path_0_sa433; levels 0-1; hgnc BCL2L11
- TRIB3_rna: symbol path_0_sa485; levels 0-1; hgnc TRIB3
- BCL2L1: symbol path_0_sa153; levels 0-1; fixed; hgnc BCL2L1
- Ca2+_ion_mitochondrion: symbol path_1_sa55; levels 0-1; CHEBI:29108
- ERO1A_endoplasmic reticulum: symbol path_0_sa625; levels 0-1; hgnc ERO1A
- BCL2L11_endoplasmic reticulum: symbol path_0_sa475; levels 0-1; fixed; hgnc BCL2L11
- EIF2S1: symbol path_0_sa90; levels 0-1; hgnc EIF2S1
- BAX_endoplasmic reticulum: symbol path_0_sa458; levels 0-1; fixed; hgnc BAX
- ERO1A_gene: symbol path_0_sa122; levels 0-1; fixed; hgnc ERO1A
- PPP2CA: symbol path_0_sa603; levels 0-1; fixed; hgnc PPP2CA
- EIF2S2: symbol path_0_sa88; levels 0-1; fixed; hgnc EIF2S2
- cleaved~CASP9: symbol path_0_sa599; levels 0-1; hgnc CASP9
- autophagy_phenotype: symbol path_1_sa152; levels 0-1; GO:0006914
- MCU: symbol path_1_sa34; levels 0-1; fixed; hgnc 23526
- PPP1R15A: symbol path_0_sa107; levels 0-1; hgnc PPP1R15A
- mitochondria_space_fragmentation_phenotype: symbol path_1_sa154; levels 0-1; GO:0043653
- mitochondrial_space_outer_space_membrane_space_depolarization_phenotype: symbol path_1_sa159; levels 0-1; GO:0051882
- CAPN1: symbol path_0_sa602; levels 0-1; fixed; hgnc CAPN1
- SIGMAR1_mitochondria-associated endoplasmic reticulum membrane: symbol path_1_sa86; levels 0-1; hgnc 8157
- Unfolded_space_protein: symbol path_0_sa203; levels 0-1; fixed
- DDIT3_gene: symbol path_0_sa70; levels 0-1; fixed; hgnc DDIT3
- XBP1_rna: symbol path_0_sa206; levels 0-1; hgnc XBP1
- XBP1_gene: symbol path_0_sa28; levels 0-1; fixed; hgnc XBP1
- accumulation_space_of_space_misfolded_space_protein_space_in_space_ER_phenotype: symbol path_0_sa336; levels 0-1; GO:0006986
- BCL2_rna: symbol path_0_sa54; levels 0-1; hgnc BCL2
- hyperoxidation_phenotype: symbol path_0_sa211; levels 0-1; GO:0018158
- MAP3K4: symbol path_0_sa144; levels 0-1; fixed; hgnc MAP3K4
- ERN1_endoplasmic reticulum: symbol path_0_sa1; levels 0-1; fixed; hgnc ERN1
- VAPB: symbol path_1_sa147; levels 0-1; fixed; hgnc 12649
- protein_space_ubiquitination_space_and_space_destruction_phenotype: symbol path_0_sa16; levels 0-1; GO:0006511
- CDK5: symbol path_0_sa147; levels 0-1; hgnc CDK5
- MAPK14_phosphorylated: symbol path_0_sa43; levels 0-1; hgnc MAPK14
- ERO1A_cell: symbol path_0_sa121; levels 0-1; hgnc ERO1A
- Cell_space_survival_phenotype: symbol path_0_sa135; levels 0-1; GO:0043066
- unfolded_space_protein_space_response_space_(UPR)_phenotype: symbol path_1_sa120; levels 0-1; GO:0030968
- EIF2AK2: symbol path_0_sa210; levels 0-1; hgnc EIF2AK2
- Ca2+_ion_mitochondrial matrix: symbol path_1_sa64; levels 0-1; CHEBI:29108
- ATG5: symbol path_0_sa241; levels 0-1; fixed; hgnc ATG5
- MBTPS1: symbol path_0_sa60; levels 0-1; fixed; hgnc MBTPS1
- EIF2AK3: symbol path_0_sa2; levels 0-1; fixed; hgnc EIF2AK3
- BAX_phosphorylated: symbol path_0_sa127; levels 0-1; hgnc BAX
- retrograde_space_transport_space_from_space_ER_space_to_space_cytosol_phenotype: symbol path_0_sa15; levels 0-1; GO:0030970
- SMDT1: symbol path_1_sa35; levels 0-1; fixed; hgnc 25055
- DNAJC3_gene: symbol path_0_sa516; levels 0-1; fixed; hgnc DNAJC3
- TRIB3_gene: symbol path_0_sa484; levels 0-1; fixed; hgnc TRIB3
- MAPK8_phosphorylated: symbol path_0_sa41; levels 0-1; hgnc MAPK8
- XBP1: symbol path_0_sa626; levels 0-1; hgnc XBP1
- MCU2: symbol path_1_sa33; levels 0-1; fixed; hgnc 31830
- Met-tRNA_rna: symbol path_0_sa293; levels 0-1; fixed; hgnc 34779
- Translation_space_initiation_phenotype: symbol path_0_sa96; levels 0-1; GO:0006412
- BID_phosphorylated: symbol path_0_sa436; levels 0-1; hgnc BID
- TRIB3: symbol path_0_sa486; levels 0-1; hgnc TRIB3
- BBC3: symbol path_0_sa476; levels 0-1; fixed; hgnc BBC3
- BCL2_gene: symbol path_0_sa55; levels 0-1; fixed; hgnc BCL2
- BAX_cell: symbol path_0_sa126; levels 0-1; fixed; hgnc BAX
- cleaved~CASP4: symbol path_0_sa595; levels 0-1; hgnc CASP4
- MAP3K5: symbol path_0_sa38; levels 0-1; fixed; hgnc MAP3K5
- MAPK14: symbol path_0_sa42; levels 0-1; fixed; hgnc MAPK14
- ER_space_stress_phenotype: symbol path_1_sa69; levels 0-1; GO:0034976
- CASP4: symbol path_0_sa594; levels 0-1; fixed; hgnc CASP4
- HYOU1: symbol path_0_sa606; levels 0-1; hgnc HYOU1
- ERN1_endoplasmic reticulum: symbol path_0_sa617; levels 0-1; fixed; hgnc ERN1
- MFN2_mitochondrion: symbol path_1_sa153; levels 0-1; fixed; hgnc 16877
- cleaved~CASP3: symbol path_0_sa597; levels 0-1; hgnc CASP3
- EIF2S1_phosphorylated: symbol path_0_sa87; levels 0-1; hgnc EIF2S1
- ATF4_gene: symbol path_0_sa105; levels 0-1; fixed; hgnc ATF4
- BID: symbol path_0_sa435; levels 0-1; fixed; hgnc BID
- MAP1LC3A: symbol path_0_sa239; levels 0-1; fixed; hgnc MAP1LC3A
- mitochondrion-endoplasmic_space_reticulum_space_membrane_space_tethering_space__phenotype: symbol path_1_sa97; levels 0-1; GO:1990456
- Ca2+_ion_endoplasmic reticulum: symbol path_0_sa163; levels 0-1; fixed; CHEBI:29108
- AP-1_phosphorylated_phosphorylated: symbol path_0_sa261; levels 0-1; hgnc JUNB; hgnc FOSL1; hgnc FOSL2; hgnc JUND; hgnc JUN; hgnc FOSB; hgnc FOS
- MBTPS2: symbol path_0_sa61; levels 0-1; fixed; hgnc MBTPS2
- Persistant_space_ER_space_Stress_phenotype_cell: symbol path_0_sa633; levels 0-1; fixed; GO:0034976
- GDP_simple_molecule: symbol path_0_sa100; levels 0-1; CHEBI:65180
- PACS2_endoplasmic reticulum: symbol path_1_sa3; levels 0-1; fixed; hgnc 23794
- Ca2+_ion_cell: symbol path_0_sa164; levels 0-1; CHEBI:29108
- p20: symbol path_1_sa166; levels 0-1; hgnc BCAP31
- BCL2: symbol path_0_sa152; levels 0-1; fixed; hgnc BCL2
- HYOU1_gene: symbol path_0_sa605; levels 0-1; fixed; hgnc HYOU1
- ATF4: symbol path_0_sa104; levels 0-1; hgnc ATF4
- MAP3K5_phosphorylated: symbol path_0_sa39; levels 0-1; hgnc MAP3K5
- Apoptosis_phenotype_endoplasmic reticulum: symbol path_1_sa110; levels 0-1; GO:0006915
- MFN1: symbol path_1_sa99; levels 0-1; fixed; hgnc 1826
- CASP3: symbol path_0_sa596; levels 0-1; fixed; hgnc CASP3
- DNAJC3_rna: symbol path_0_sa517; levels 0-1; hgnc DNAJC3
- DDIT3: symbol path_0_sa629; levels 0-1; hgnc DDIT3
- MFN2_endoplasmic reticulum: symbol path_1_sa98; levels 0-1; hgnc 16877
- ADAM17_cell: symbol path_1_sa171; levels 0-1; hgnc HGNC:195
- ERAD_phenotype: symbol path_0_sa37; levels 0-1; GO:0036503
- MFN2_rna: symbol path_1_sa148; levels 0-1; hgnc MFN2
- RMDN3: symbol path_1_sa146; levels 0-1; fixed; hgnc 25550
- AP-1: symbol path_0_sa260; levels 0-1; fixed; hgnc JUNB; hgnc FOSL1; hgnc FOSL2; hgnc JUND; hgnc JUN; hgnc FOSB; hgnc FOS
- PPP1R15A_gene: symbol path_0_sa109; levels 0-1; fixed; hgnc PPP1R15A
- presence_space_of_space_dsRNA_phenotype: symbol path_0_sa288; levels 0-1; fixed; GO:0071359
- Apoptosis_phenotype_cell: symbol path_0_sa44; levels 0-1; GO:0006921
- mitochondrial_space_calcium_space_ion_space_transmembrane_space_transport_phenotype: symbol path_1_sa31; levels 0-1; GO:0006851
- ADAM17_early_space_endosome: symbol path_1_sa174; levels 0-1; fixed; hgnc 195
- ACE2,_space_soluble: symbol path_1_sa180; levels 0-1; hgnc ACE2
- Persistant_space_ER_space_Stress_phenotype_endoplasmic reticulum: symbol path_0_sa231; levels 0-1; GO:0034976
- HSPA5_gene: symbol path_1_sa125; levels 0-1; fixed; hgnc HSPA5
- TMBIM6: symbol path_0_sa487; levels 0-1; fixed; hgnc TMBIM6
- PACS2_early_space_endosome: symbol path_1_sa175; levels 0-1; fixed; hgnc 23794
- TRIM13: symbol path_0_sa254; levels 0-1; fixed; hgnc TRIM13
- BCAP31: symbol path_1_sa156; levels 0-1; fixed; hgnc 16695
- MAPK8: symbol path_0_sa40; levels 0-1; fixed; hgnc MAPK8
- high_space_Ca2+space_cytosolic_space_concentration_phenotype: symbol path_0_sa259; levels 0-1; GO:1902656
- ATF6_nucleus: symbol path_0_sa65; levels 0-1; hgnc ATF6
- endoplasmic_space_reticulum_space_calcium_space_ion_space_homeostasis_phenotype: symbol path_1_sa143; levels 0-1; GO:0032469
- MAP3K4_phosphorylated: symbol path_0_sa145; levels 0-1; hgnc MAP3K4
- Ca2+space_cytosolic_space_concentration_phenotype: symbol path_1_sa151; levels 0-1; GO:0007204
- HYOU1_rna: symbol path_0_sa604; levels 0-1; hgnc HYOU1
- BCL2L11_phosphorylated: symbol path_0_sa434; levels 0-1; hgnc BCL2L11
- EIF2AK1: symbol path_0_sa290; levels 0-1; fixed; hgnc EIF2AK1
- MCU1: symbol path_1_sa32; levels 0-1; fixed; hgnc 1530
- ACE2: symbol path_1_sa145; levels 0-1; fixed; hgnc HGNC:13557
- RYR1: symbol path_0_sa494; levels 0-1; fixed; hgnc RYR1
- ERO1A_rna: symbol path_0_sa123; levels 0-1; hgnc ERO1A
- S: symbol sa258; levels 0-1; fixed; UniProt P59594 S; UniProt P0DTC2 S; UniProt W6A028
- HSPA5_default_compartment: symbol sa262; levels 0-1; fixed; hgnc HGNC:5238
- ACE2,_space_membrane-bound: symbol path_1_sa178; levels 0-1; hgnc ACE2
- pulmonary fibrosis_phenotype: symbol sa266; levels 0-1
- viral entry into host cell_phenotype: symbol sa271; levels 0-1; GO:0046718
- ACE2_rna: symbol sa278; levels 0-1
- SARS-CoV infection_phenotype: symbol sa279; levels 0-1; fixed
- viral RNA genome replication_phenotype: symbol sa280; levels 0-1; GO:0039694

Logical rules
- EIF2-P:GDP_complex: level 1 if path_0_sa87 = 1 and path_0_sa88 = 1 and path_0_csa31 = 1; otherwise 0
   inputs: EIF2S1_phosphorylated (activates), EIF2S2 (activates), EIF2S3:GDP_complex (activates)
   PMID 23850759, PMID 12667446, PMID 12601012
- TRAF2:ERN1_complex: level 1 if (path_0_csa19 = 1 or path_0_csa20 = 1 or path_0_sa458 = 1 or path_0_sa459 = 1) and path_0_csa2 = 1 and path_0_sa204 = 1 and path_0_sa152 = 0 and path_0_sa153 = 0 and path_0_sa231 = 0; otherwise 0
   inputs: ERN1:Unfolded_space_protein_complex (activates), TRAF2 (activates), BAK1:ERN1_complex (activates), BAX:ERN1_complex (activates), BCL2 (inhibits), BCL2L1 (inhibits), Persistant_space_ER_space_Stress_phenotype_endoplasmic reticulum (inhibits), BAX_endoplasmic reticulum (activates), BAK1 (activates)
   PMID 30773986, PMID 23850759, PMID 26587781, PMID 23430059
- SIGMAR1:ITPR3_complex: level 1 if (path_1_sa69 = 1 or path_1_sa60 = 1) and path_1_sa86 = 1 and path_1_sa88 = 1; otherwise 0
   inputs: SIGMAR1_mitochondria-associated endoplasmic reticulum membrane (activates), ITPR3 (activates), ER_space_stress_phenotype (activates), Ca2+space_ER_space_depletion_phenotype (activates)
   PMID 30590907, PMID 17981125
   Under continuous ER Ca2+ depletion, Sig-1R was triggered to dissociate from BiP to bind IP3R3 (=ITPR3) and redistribute from MAM to the entire ER network (PMID:17981125). When ER is under stress or when ER Ca2+ is depleted, SigR1 switches its interacting partner from BiP (=HSPA5=GRP78) to IP3R (=ITPR3). This process protects IP3R from degradation, resulting in restoration of Ca2+ transfer from the ER to mitochondria.(PMID:30590907)
- EIF2:GDP:Met-tRNA_complex: level 1 if path_0_sa293 = 1 and path_0_csa30 = 1 or path_0_csa8 = 1 and path_0_sa100 = 1; otherwise 0
   inputs: Met-tRNA_rna (activates), EIF2:GDP_complex (activates), Ternary_space_Complex_complex (activates), GDP_simple_molecule (activates)
   PMID 23850759, PMID 12667446, PMID 23850759
- CASP8:FADD:MAP1LC3A:SQSTM1:ATG5_complex: level 1 if (path_0_sa254 = 1 or path_0_sa231 = 1) and path_0_csa25 = 1 and path_0_sa238 = 1 and path_0_sa239 = 1 and path_0_sa241 = 1; otherwise 0
   inputs: CASP8:CASP8-ubq:FADD_complex (activates), SQSTM1_space_ (activates), MAP1LC3A (activates), ATG5 (activates), TRIM13 (activates), Persistant_space_ER_space_Stress_phenotype_endoplasmic reticulum (activates)
   PMID 17991856
- ERN1:Unfolded_space_protein_complex: level 1 if path_0_sa1 = 1 and path_0_sa203 = 1; otherwise 0
   inputs: ERN1_endoplasmic reticulum (path_0_sa1) (activates), Unfolded_space_protein (activates)
   PMID 30773986, PMID 23850759, PMID 26587781, PMID 23430059
- SIGMAR1:HSPA5_complex: level 1 if path_1_sa82 = 1 and path_0_sa4 = 1; otherwise 0
   inputs: SIGMAR1_endoplasmic reticulum (activates), HSPA5_endoplasmic reticulum (activates)
   PMID 25704011, PMID 30590907, PMID 17981125
   IP were performed in wild-type CHO cells. Endogenous Sig-1Rs co-immunoprecipitated BiP (=HSPA5=GRP78), and conversely BiP co-immunoprecipitated endogenous Sig-1Rs. Importantly, efficient coIP of these endogenous proteins requires using lysates from MAM in which both Sig-1Rs and BiP are enriched. No other ER chaperones, including GRP94, calnexin, calreticulin, PDI, ERp57, and cyclophilin B could be detected in immunoprecipitants of endogenous Sig-1Rs, indicating a highly specific interaction between Sig-1Rs and BiP (PMID:17981125).The C-terminus of the sigma-1 receptor possesses a molecular cha
- VAPB:RMDN3_complex: level 1 if path_1_sa147 = 1 and path_1_sa146 = 1; otherwise 0
   inputs: VAPB (activates), RMDN3 (activates)
   PMID 28132811
   The integral ER protein vesicle-associated membrane protein-associated protein B (VAPB) was shown to bind to the outer mitochondrial membrane protein, protein tyrosine phosphatase interacting protein 51 (PTPIP51=RMDN3) (PMID: 28132811).
- Ternary_space_Complex_complex: level 1 if path_0_csa7 = 1 and path_0_sa95 = 1 and path_0_csa34 = 1; otherwise 0
   inputs: EIF2:GDP:Met-tRNA_complex (activates), GTP_simple_molecule (activates), EIF2B_complex (activates)
   PMID 23850759
- PACS2-ADAM17_space_interaction_complex: level 1 if path_1_sa175 = 1 and path_1_sa174 = 1; otherwise 0
   inputs: PACS2_early_space_endosome (activates), ADAM17_early_space_endosome (activates)
   PMID 26108729
   PACS-2 co-localizes with ADAM17 on early endosomes (PMID:26108729).
- FIS1:BCAP31_complex: level 1 if path_1_sa156 = 1 and path_1_sa158 = 1; otherwise 0
   inputs: BCAP31 (activates), FIS1 (activates)
   PMID 21183955
   Fis1 and Bap31 interact. The Fis1-Bap31 complex (ARCosome) that spans the mitochondria-ER interface serves as a platform to activate the initiator procaspase-8, and thereby bridges two critical organelles for apoptosis signalling (PMID:21183955)
- MFN2:MFN2_complex: level 1 if path_1_sa98 = 1 and path_1_sa153 = 1; otherwise 0
   inputs: MFN2_endoplasmic reticulum (activates), MFN2_mitochondrion (activates)
   PMID 29491369, PMID 19052620
   MFN2 regulates shape of the ER and tethers it to mitochondria, by engaging in homo- and hetero-complexes comprising MFN2 at the ER and MFN2 or MFN1 on mitochondria. Ablation or silencing of mitofusin 2 in mouse embryonic fibroblasts and HeLa cells disrupts ER morphology and loosens ER–mitochondria interactions, thereby reducing the efficiency of mitochondrial Ca2+ uptake in response to stimuli that generate inositol-1,4,5-trisphosphate(PMID:19052620). MFN2, a dynamin-related GTPase identified at the ER surface, contributes to ER and mitochondria tethering either by homologous interaction betwe
- ERN1:BBC3_complex: level 1 if path_0_sa617 = 1 and path_0_sa476 = 1 and path_0_sa633 = 0; otherwise 0
   inputs: ERN1_endoplasmic reticulum (path_0_sa617) (activates), BBC3 (activates), Persistant_space_ER_space_Stress_phenotype_cell (inhibits)
   PMID 17991856, PMID 23430059
- EIF2:GDP_complex: level 1 if path_0_sa88 = 1 and path_0_csa31 = 1 and path_0_sa90 = 1; otherwise 0
   inputs: EIF2S2 (activates), EIF2S3:GDP_complex (activates), EIF2S1 (activates)
   PMID 23850759, PMID 12667446, PMID 12601012
- MFN1:MFN2_complex: level 1 if path_1_sa98 = 1 and path_1_sa99 = 1; otherwise 0
   inputs: MFN2_endoplasmic reticulum (activates), MFN1 (activates)
   PMID 19052620, PMID 29491369, PMID 30590907
   MFN2, a dynamin-related GTPase identified at the ER surface, contributes to ER and mitochondria tethering either by homologous interaction between ER-associated MFN2 and mitochondrial MFN2 or by heterologous interaction with mitofusin 1 (MFN1), a homolog protein only located at the outer mitochondrial membrane.(PMID:29491369)
- MCU:MICU1:MICU2:SMDT1_complex: level 1 if path_1_sa34 = 1 and path_1_sa35 = 1 or path_1_sa33 = 1 and path_1_sa32 = 1; otherwise 0
   inputs: MCU (activates), SMDT1 (activates), MCU2 (activates), MCU1 (activates)
   PMID 24231807, PMID 24231807
- ERN1:BCL2L11_complex: level 1 if path_0_sa617 = 1 and path_0_sa475 = 1 and path_0_sa633 = 0; otherwise 0
   inputs: ERN1_endoplasmic reticulum (path_0_sa617) (activates), BCL2L11_endoplasmic reticulum (activates), Persistant_space_ER_space_Stress_phenotype_cell (inhibits)
   PMID 23850759, PMID 26587781, PMID 23430059
- CAPN1:Ca2+_complex: level 1 if path_0_sa602 = 1 and path_0_sa164 = 1 and path_0_sa259 = 1; otherwise 0
   inputs: CAPN1 (activates), Ca2+_ion_cell (activates), high_space_Ca2+space_cytosolic_space_concentration_phenotype (activates)
   PMID 19931333
- EIF2AK3:EIF2AK3_complex: level 1 if (path_0_sa231 = 1 or path_0_sa203 = 1) and path_0_sa2 = 1; otherwise 0
   inputs: EIF2AK3 (activates), Persistant_space_ER_space_Stress_phenotype_endoplasmic reticulum (activates), Unfolded_space_protein (activates)
   PMID 17991856
- Mitochondrial_space_calcium_space_uniporter_space_complex_complex: level 1 if path_1_csa16 = 1; otherwise 0
   inputs: MCU:MICU1:MICU2:SMDT1_complex (activates)
   PMID 24231807
   MICU1, MICU2, MCUb and EMRE were detected by protein immunoblotting after immunoprecipitation of MCU-FLAG from HEK-293T and HeLa cells.(PMID:24231807).
- ACE2:Spike_complex: level 1 if path_1_sa145 = 1 and sa258 = 1; otherwise 0
   inputs: ACE2 (activates), S (activates)
   PMID 32075877, PMID 32225175
   The crystal structure of the receptor-binding domain (RBD) of the spike protein of SARS-CoV-2 in complex with ACE2 was determined (PMID:32225175). Biophysical and structural evidence are provided that the 2019-nCoV S protein binds angiotensin-converting enzyme 2 (ACE2) with higher affinity than does severe acute respiratory syndrome (SARS)-CoV S (PMID:32075877).
- HSPA5-Spike interaction_complex: level 1 if sa258 = 1 and sa262 = 1; otherwise 0
   inputs: S (activates), HSPA5_default_compartment (activates)
   PMID 32340551, PMID 32169481
   More than one host-cell receptor is reported to be recognized by the viral spike protein, among them is the cell-surface Heat Shock Protein A5 (HSPA5), also termed GRP78 or BiP. Upon viral infection, HSPA5 is upregulated, then translocating to the cell membrane where it is subjected to be recognized by the SARS-CoV-2 spike (PMID: 32340551). The present in silico perspective suggests the existence of a COVID-19 spike protein-GRP78 binding site. The binding is more favorable between regions III (C391-C525) and IV (C480-C488) of the spike protein model and GRP78. Region IV is the main driving for
- ACE2-SARS-CoV interaction_complex: level 1 if path_1_sa178 = 1 and sa258 = 1 and path_1_sa180 = 0; otherwise 0
   inputs: ACE2,_space_membrane-bound (activates), S (activates), ACE2,_space_soluble (inhibits)
   PMID 19411314, PMID 15983030
   ACE2 must be cell attached to function as a SARS-CoV receptor. Soluble ACE2 was enzymatically active and partially inhibited virus entry into target cells via sACE2 competition for S protein binding. The SARS CoV spike receptor-binding domain is bound to ACE2 (PMID:19411314). A soluble form of ACE2, lacking its cytosolic and transmembrane domains, has been shown to block binding of the SARS-CoV spike protein to its receptor (PMID: 15983030).
- PPP1R15A_rna: level 1 if (path_0_sa104 = 1 or path_0_sa629 = 1) and path_0_sa109 = 1; otherwise 0
   inputs: PPP1R15A_gene (activates), ATF4 (activates), DDIT3 (activates)
   PMID 23850759, PMID 26584763
- release_space_of_space_ER_space_Ca2+_phenotype: level 1 if path_0_sa127 = 1; otherwise 0
   inputs: BAX_phosphorylated (activates)
   PMID 23850759, PMID 23430059
- ATF6_Golgi apparatus: level 1 if path_0_sa3 = 1 and path_0_sa58 = 1 and path_0_sa15 = 0 or path_0_sa57 = 1 and path_0_sa61 = 1 or path_0_sa57 = 1 and path_0_sa60 = 1; otherwise 0
   inputs: ATF6_endoplasmic reticulum (activates), ER_space_Stress_phenotype (activates), retrograde_space_transport_space_from_space_ER_space_to_space_cytosol_phenotype (inhibits), ATF6_Golgi apparatus (activates), MBTPS2 (activates), MBTPS1 (activates)
   PMID 17991856, PMID 26587781, PMID 18360008, PMID 23850759, PMID 17991856, PMID 26587781
- DDIT3_phosphorylated: level 1 if path_0_sa629 = 1 and path_0_sa43 = 1 or path_0_sa629 = 1 and path_0_sa43 = 1; otherwise 0
   inputs: DDIT3 (activates), MAPK14_phosphorylated (activates)
   PMID 26137585, PMID 23850759, PMID 23430059, PMID 26137585, PMID 23850759, PMID 23430059
- TRAF2: level 1 if path_0_sa204 = 1 and path_0_csa6 = 1; otherwise 0
   inputs: TRAF2 (activates), TRAF2:ERN1_complex (activates)
   PMID 23850759
- endoplasmic_space_reticulum_space_organization_phenotype: level 1 if path_1_sa98 = 1; otherwise 0
   inputs: MFN2_endoplasmic reticulum (activates)
   PMID 19052620
   MFN2 regulates shape of the ER and tethers it to mitochondria, by engaging in homo- and hetero-complexes comprising MFN2 at the ER and MFN2 or MFN1 on mitochondria (PMID:19052620).
- HSPA5_endoplasmic reticulum: level 1 if path_0_csa1 = 1 and path_0_sa203 = 1 or (path_1_sa69 = 1 or path_1_sa60 = 1) and path_1_csa13 = 1 or path_1_sa149 = 1 and path_1_sa69 = 1 and path_1_sa145 = 0; otherwise 0
   inputs: ATF6:HSPA5_complex (activates), Unfolded_space_protein (activates), SIGMAR1:HSPA5_complex (activates), ER_space_stress_phenotype (activates), Ca2+space_ER_space_depletion_phenotype (activates), HSPA5_rna (activates), ACE2 (inhibits)
   PMID 23850759, PMID 17090218, PMID 30590907, PMID 25704011, PMID 17981125, PMID 31775868
   Under continuous ER Ca2+ depletion, Sig-1R was triggered to dissociate from BiP to bind IP3R3 (=ITPR3) and redistribute from MAM to the entire ER network (PMID:17981125). When ER is under stress or when ER Ca2+ is depleted, SigR1 switches its interacting partner from BiP (=HSPA5=GRP78) to IP3R (=ITPR3). This process protects IP3R from degradation, resulting in restoration of Ca2+ transfer from the ER to mitochondria.(PMID:30590907) The protein levels of GRP78 (=HSPA5), eIF2alpha, ATF4, and CHOP were all significantly up-regulated in the skeletal muscle of the ACE2 KO mice (PMID:31775868). Time
- ITPR: level 1 if (path_0_sa487 = 1 or path_0_sa625 = 1) and path_0_sa583 = 1; otherwise 0
   inputs: ITPR (activates), TMBIM6 (activates), ERO1A_endoplasmic reticulum (activates)
   PMID 23850759, PMID 23430059
- GTP_simple_molecule: level 1 if path_0_csa8 = 1 and path_0_sa100 = 1; otherwise 0
   inputs: Ternary_space_Complex_complex (activates), GDP_simple_molecule (activates)
   PMID 23850759
- HSPA5_rna: level 1 if path_1_sa125 = 1 and sa258 = 1 and path_1_sa145 = 0; otherwise 0
   inputs: HSPA5_gene (activates), ACE2 (inhibits), S (activates)
   PMID 22511781, PMID 31775868, PMID 16940539, PMID 31775868
   The protein levels of GRP78, eIF2alpha, ATF4, and CHOP were all significantly up-regulated in the skeletal muscle of the ACE2 KO mice (PMID:31775868).SARS-CoV S, E, M, and NSP6 proteins were expressed in 293FT cells. All four proteins have at least one transmembrane domain and are abundantly expressed in infected cells. It was observed that among the four, only S activated transcription from GRP94/78 promoters to approximately fivefold. A comparison with M, E, and NSP6 proteins indicates that SARS-CoV spike (S) protein sufficiently induces transcriptional activation of several UPR effectors, i